Organism: Callithrix jacchus (White-tufted-ear marmoset) (Simia Jacchus)

Member: Bifunctional methylenetetrahydrofolate dehydrogenase/cyclohydrolase 2, mitochondrial, gene MTHFD2L, UniProt F6ZFR0, EC 1.5.1.15, 1.5.1.5, 3.5.4.9
  (6R)-5,10-methylene-5,6,7,8-tetrahydrofolate + NAD(+) = (6R)-5,10-methenyltetrahydrofolate + NADH [RHEA:22892]
  (6R)-5,10-methenyltetrahydrofolate + H2O = (6R)-10-formyltetrahydrofolate + H(+) [RHEA:23700]
  (6R)-5,10-methylene-5,6,7,8-tetrahydrofolate + NADP(+) = (6R)-5,10-methenyltetrahydrofolate + NADPH [RHEA:22812]
  Cofactors: Mg(2+)
  Location: Mitochondrion inner membrane; Peripheral membrane protein; Matrix side
  Evidence for the pathway: by similarity

Pathway: tetrahydrofolate interconversion (one-carbon metabolism) in Callithrix jacchus (White-tufted-ear marmoset) (Simia Jacchus).
